kcnj1a.1 (ZFIN:ZDB-GENE-031118-55)
Organism: Danio rerio
Type: Gene Ontology causal activity model

Annotated activities:
- kcnj1a.1 has inward rectifier potassium channel activity [direct assay: PMID 21262879]